Reductive pentose phosphate cycle, glyceraldehyde-3P => ribulose-5P
KEGG module M00167
Type: Pathway module
This entry has been withdrawn from the current release.

Reaction steps
1) D-Glyceraldehyde 3-phosphate => D-Fructose 1,6-bisphosphate. D-Fructose 1,6-bisphosphate <=> Glycerone phosphate + D-Glyceraldehyde 3-phosphate (R01068, EC 4.1.2.13); catalysed by fructose-bisphosphate aldolase, class I (ALDO, K01623), fructose-bisphosphate aldolase, class II (FBA, fbaA, K01624). Genes: human ALDOA, ALDOB, ALDOC; budding yeast FBA1; Arabidopsis PDE345, FBA1, FBA6, FBA8, FBA7, FBA5, FBA2, FBA4; E. coli fbaA.
2) D-Fructose 1,6-bisphosphate => D-Fructose 6-phosphate. D-Fructose 1,6-bisphosphate + H2O <=> D-Fructose 6-phosphate + Orthophosphate (R00762, EC 3.1.3.11); catalysed by fructose-1,6-bisphosphatase I / sedoheptulose-1,7-bisphosphatase (fbp-SEBP, K01086), fructose-1,6-bisphosphatase II (glpX, K02446), fructose-1,6-bisphosphatase I (FBP, fbp, K03841), fructose-1,6-bisphosphatase III (fbp3, K04041), fructose-1,6-bisphosphatase II / sedoheptulose-1,7-bisphosphatase (glpX-SEBP, K11532). Genes: human FBP1, FBP2; budding yeast FBP1; Arabidopsis FBP, HCEF1, AT5G64380; E. coli yggF, glpX, fbp.
3) D-Fructose 6-phosphate => D-Erythrose 4-phosphate. D-Fructose 6-phosphate + D-Glyceraldehyde 3-phosphate <=> D-Erythrose 4-phosphate + D-Xylulose 5-phosphate (R01067, EC 2.2.1.1); catalysed by transketolase (tktA, tktB, K00615). Genes: human TKT, TKTL1, TKTL2; budding yeast TKL2, TKL1; Arabidopsis AT2G45290, AT3G60750; E. coli tktB, tktA.
4) D-Erythrose 4-phosphate => Sedoheptulose 1,7-bisphosphate. Sedoheptulose 1,7-bisphosphate <=> Glycerone phosphate + D-Erythrose 4-phosphate (R01829, EC 4.1.2.13); catalysed by fructose-bisphosphate aldolase, class I (ALDO, K01623), fructose-bisphosphate aldolase, class II (FBA, fbaA, K01624). Genes: human ALDOA, ALDOB, ALDOC; budding yeast FBA1; Arabidopsis PDE345, FBA1, FBA6, FBA8, FBA7, FBA5, FBA2, FBA4; E. coli fbaA.
5) Sedoheptulose 1,7-bisphosphate => Sedoheptulose 7-phosphate. Sedoheptulose 1,7-bisphosphate + H2O <=> Sedoheptulose 7-phosphate + Orthophosphate (R01845, EC 3.1.3.11, 3.1.3.37); catalysed by fructose-1,6-bisphosphatase I / sedoheptulose-1,7-bisphosphatase (fbp-SEBP, K01086), sedoheptulose-bisphosphatase (K01100), fructose-1,6-bisphosphatase II / sedoheptulose-1,7-bisphosphatase (glpX-SEBP, K11532). Genes: Arabidopsis SBPASE.
6) Sedoheptulose 7-phosphate => D-Ribose 5-phosphate. Sedoheptulose 7-phosphate + D-Glyceraldehyde 3-phosphate <=> D-Ribose 5-phosphate + D-Xylulose 5-phosphate (R01641, EC 2.2.1.1); catalysed by transketolase (tktA, tktB, K00615). Genes: human TKT, TKTL1, TKTL2; budding yeast TKL2, TKL1; Arabidopsis AT2G45290, AT3G60750; E. coli tktB, tktA.
7) D-Ribose 5-phosphate => D-Ribulose 5-phosphate. D-Ribose 5-phosphate <=> D-Ribulose 5-phosphate (R01056, EC 5.3.1.6); catalysed by ribose 5-phosphate isomerase A (rpiA, K01807), ribose 5-phosphate isomerase B (rpiB, K01808). Genes: human 101060545, RPIA; budding yeast RKI1; Arabidopsis RSW10, RPI2, EMB3119, AT5G44520; E. coli rpiA, rpiB.

Required orthologs, block by block
1) fructose-bisphosphate aldolase, class I (ALDO, K01623) or fructose-bisphosphate aldolase, class II (FBA, fbaA, K01624)
2) fructose-1,6-bisphosphatase I (FBP, fbp, K03841) or fructose-1,6-bisphosphatase II (glpX, K02446) or fructose-1,6-bisphosphatase II / sedoheptulose-1,7-bisphosphatase (glpX-SEBP, K11532) or fructose-1,6-bisphosphatase I / sedoheptulose-1,7-bisphosphatase (fbp-SEBP, K01086) or fructose-1,6-bisphosphatase III (fbp3, K04041)
3) transketolase (tktA, tktB, K00615)
4) fructose-bisphosphate aldolase, class I (ALDO, K01623) or fructose-bisphosphate aldolase, class II (FBA, fbaA, K01624)
5) sedoheptulose-bisphosphatase (K01100) or fructose-1,6-bisphosphatase II / sedoheptulose-1,7-bisphosphatase (glpX-SEBP, K11532) or fructose-1,6-bisphosphatase I / sedoheptulose-1,7-bisphosphatase (fbp-SEBP, K01086)
6) transketolase (tktA, tktB, K00615)
7) ribose 5-phosphate isomerase A (rpiA, K01807) or ribose 5-phosphate isomerase B (rpiB, K01808)
8) ![]()
9) ![]()

Logical definition
(K01623,K01624) (K03841,K02446,K11532,K01086,K04041) K00615 (K01623,K01624) (K01100,K11532,K01086) K00615 (K01807,K01808) ![]() ![]()
